# Sublingual saliva
Organism: Homo sapiens
Source: UniProt tissue, tissue

Members (5):
- CST1, CST2, CST3, CST4, CST5